Relations of Homo sapiens benzene-1,2,4-triol in Comparative Toxicogenomics Database, through Pathway Commons

benzene-1,2,4-triol is produced from benzene.